Caption: Flowchart outlining the bioinformatics analyses conducted in this study. DEGs - Differentially Expressed Genes; DEMis - Differentially Expressed miR Genes; GO - Gene Ontology Function; KEGG - Kyoto Encyclopedia of Genes and Genomes Pathways; PPI - Protein–Protein Interaction; ROC - Receiver Operating Characteristic
Paper: Bioinformatic analyses and validated experiments reveal an aging hallmark gene set and protective miR of coronary artery disease. Jing Chen, et al. Sci Rep. 2025;15(NA). PMC12402253, F1
Pathway figure: Flowchart outlining the bioinformatics analyses conducted in this study
